Pathway: heme O biosynthesis
Organism: Staphylococcus epidermidis (strain ATCC 35984 / DSM 28319 / BCRC 17069 / CCUG 31568 / BM 3577 / RP62A)

Class: Porphyrin-containing compound metabolism

Sub-pathway: heme O from protoheme
Step 1 of 1: Protoheme IX farnesyltransferase, gene ctaB (SERP0706), UniProt Q5HQ51, EC 2.5.1.141
  heme b + (2E,6E)-farnesyl diphosphate + H2O = Fe(II)-heme o + diphosphate [RHEA:28070]
  Location: Cell membrane; Multi-pass membrane protein
  Evidence for the pathway: by sequence model
